D-myo-inositol (1,3,4)-trisphosphate biosynthesis (MetaCyc pathway; reactions matched in BKMS-react)

1. ATP + 1D-myo-inositol 1,4,5-trisphosphate = ADP + 1D-myo-inositol 1,3,4,5-tetrakisphosphate
   enzyme: inositol-polyphosphate multikinase (EC 2.7.1.151) [Homo sapiens IPMK; Mus musculus Ipmk; Saccharomyces cerevisiae S288C ARG82; Arabidopsis thaliana IPK2a, IPK2b]; inositol-trisphosphate 3-kinase (EC 2.7.1.127) [Homo sapiens ITPKA, ITPKB, ITPKC; Mus musculus Itpka, Itpkc; Saccharomyces cerevisiae S288C ARG82]; inositol-tetrakisphosphate 5-kinase (EC 2.7.1.140) [Homo sapiens IPMK; Mus musculus Ipmk; Arabidopsis thaliana IPK2a, IPK2b]
   note: natural substrates
   ids: KEGG R03433; MetaCyc 2.7.1.127-RXN; SABIO-RK 3229; BRENDA BR47739
2. D-myo-inositol 1,3,4,5-tetrakisphosphate + H2O = D-myo-inositol 1,4,5-trisphosphate + phosphate
   enzyme: multiple inositol-polyphosphate phosphatase (EC 3.1.3.62) [Homo sapiens MINPP1; Mus musculus Minpp1]; phosphatidylinositol-3,4,5-trisphosphate 3-phosphatase (EC 3.1.3.67) [Homo sapiens PTEN, PTPRQ, TPTE2; Mus musculus Pten, Ptprq; Saccharomyces cerevisiae S288C TEP1; Arabidopsis thaliana PTEN1, PTEN2A, PTEN2B]
   note: natural substrates
   ids: KEGG R03434; MetaCyc 3.1.3.62-RXN; SABIO-RK 12172; BRENDA BS360944
3. 1D-myo-inositol 1,3,4,5-tetrakisphosphate + H2O = 1D-myo-inositol 1,3,4-trisphosphate + phosphate
   enzyme: phosphoinositide 5-phosphatase (EC 3.1.3.36) [Homo sapiens FIG4, INPP5B, INPP5E, INPP5K, OCRL, INPP5J, INPP5D, SYNJ1, SYNJ2; Mus musculus Fig4, Inpp5b, Inpp5e, Inpp5k, Ocrl, Inpp5j, Ptprq, Inpp5d, Synj1, Synj2; Saccharomyces cerevisiae S288C INP51, INP52, INP53, INP54; Arabidopsis thaliana IP5P3, IP5P6, IP5P7, IP5P9, IP5P11, IP5P14, IP5P15]; inositol-polyphosphate 5-phosphatase (EC 3.1.3.56) [Homo sapiens INPP5A, INPP5B, INPP5K, OCRL, INPP5J, INPP5D; Mus musculus Inpp5a, Inpp5b, Inpp5k, Ocrl, Inpp5j, Inpp5d; Arabidopsis thaliana IP5P1, IP5P2, IP5P12, IP5P13]
   note: natural substrates
   ids: KEGG R03430; MetaCyc RXN-8730; SABIO-RK 3227; BRENDA BR48157
Gene names in square brackets are Swiss-Prot proteins with that EC number.